chaetocin
Ovis aries, Comparative Toxicogenomics Database, MeSH C002511

Chaetocin results in decreased expression of protein:
- EHMT2, SUV39H1, SUV39H2 (PMID 29909068)

Chaetocin results in decreased expression of mRNA:
- SUV39H1, SUV39H2 (PMID 29909068)

Effects on cell and tissue processes:
- chaetocin results in decreased embryonic cleavage, in Embryo, Mammalian (PMID 29909068)
- chaetocin results in decreased histone H3-K9 dimethylation, in Fetus, Fibroblasts, Cells, Cultured (PMID 29909068)
- chaetocin results in decreased histone H3-K9 trimethylation, in Fetus, Fibroblasts, Cells, Cultured (PMID 29909068)
